EC 2.5.1.18: glutathione transferase (BRENDA) (part 10 of 27)
Specific activity in Anopheles dirus: 0.005 µmol/min/mg (mutant enzyme F212H, using 1,2-dichloro-4-nitrobenzene as a substrate) [Lerksuthirat 2008]; 0.005 µmol/min/mg (mutant enzyme Y215E, using 4-nitrophenethyl bromide as a substrate) [Lerksuthirat 2008]; 0.006 µmol/min/mg (mutant enzyme T174A, using 1,2-dichloro-4-nitrobenzene as a substrate) [Lerksuthirat 2008]; 0.006 µmol/min/mg (mutant enzyme Y215A, using 4-nitrophenethyl bromide as a substrate) [Lerksuthirat 2008]; 0.009 µmol/min/mg (mutant enzyme F212Y, using 1,2-dichloro-4-nitrobenzene as a substrate) [Lerksuthirat 2008]; 0.01 µmol/min/mg (mutant enzyme F212H, using 4-nitrobenzyl chloride as a substrate) [Lerksuthirat 2008]; 0.012 µmol/min/mg (mutant enzyme F212Y, using 4-nitrobenzyl chloride as a substrate) [Lerksuthirat 2008]; 0.017 µmol/min/mg (mutant enzyme F212W, using 1,2-dichloro-4-nitrobenzene as a substrate) [Lerksuthirat 2008]; 0.017 µmol/min/mg (mutant enzyme R214A, using 4-nitrophenethyl bromide as a substrate) [Lerksuthirat 2008]; 0.018 µmol/min/mg (mutant enzyme Q112A, using 4-nitrophenethyl bromide as a substrate) [Lerksuthirat 2008]; 0.019 µmol/min/mg (mutant enzyme Y215H, using 4-nitrophenethyl bromide as a substrate) [Lerksuthirat 2008]; 0.021 µmol/min/mg (mutant enzyme F212W, using 4-nitrobenzyl chloride as a substrate) [Lerksuthirat 2008]; 0.025 µmol/min/mg (mutant enzyme Y215A, using 4-nitrobenzyl chloride as a substrate) [Lerksuthirat 2008]; 0.026 µmol/min/mg (mutant enzyme Y215S, using 1,2-dichloro-4-nitrobenzene as a substrate) [Lerksuthirat 2008]; 0.029 µmol/min/mg (mutant enzyme Y215E, using 4-nitrobenzyl chloride as a substrate) [Lerksuthirat 2008]; 0.029 µmol/min/mg (mutant enzyme Y215S, using 4-nitrobenzyl chloride as a substrate) [Lerksuthirat 2008]; 0.03 µmol/min/mg (mutant enzyme Y215A, using 1,2-dichloro-4-nitrobenzene as a substrate) [Lerksuthirat 2008]; 0.03 µmol/min/mg (wild type enzyme, using 4-nitrophenethyl bromide as a substrate) [Lerksuthirat 2008]; 0.034 µmol/min/mg (mutant enzyme F212A, using 4-nitrobenzyl chloride as a substrate) [Lerksuthirat 2008]; 0.035 µmol/min/mg (mutant enzyme Y215E, using 1,2-dichloro-4-nitrobenzene as a substrate) [Lerksuthirat 2008]; 0.036 µmol/min/mg (mutant enzyme Q112A, using 4-nitrobenzyl chloride as a substrate) [Lerksuthirat 2008]; 0.036 µmol/min/mg (mutant enzyme Y215A, using 4-nitrobenzyl chloride as a substrate) [Lerksuthirat 2008]; 0.04 µmol/min/mg (mutant enzyme Y215H, using 1,2-dichloro-4-nitrobenzene as a substrate) [Lerksuthirat 2008]
Specific activity in Anopheles dirus: 0.041 µmol/min/mg (mutant enzyme F212A, using 1,2-dichloro-4-nitrobenzene as a substrate) [Lerksuthirat 2008]; 0.043 µmol/min/mg (mutant enzyme Y215F, using 1,2-dichloro-4-nitrobenzene as a substrate) [Lerksuthirat 2008]; 0.044 µmol/min/mg (mutant enzyme Q112A, using 1,2-dichloro-4-nitrobenzene as a substrate) [Lerksuthirat 2008]; 0.048 µmol/min/mg (mutant enzyme R214A, using 1,2-dichloro-4-nitrobenzene as a substrate) [Lerksuthirat 2008]; 0.049 µmol/min/mg (mutant enzyme Y215A, using 1,2-dichloro-4-nitrobenzene as a substrate) [Lerksuthirat 2008]; 0.052 µmol/min/mg (mutant enzyme R214A, using 4-nitrobenzyl chloride as a substrate) [Lerksuthirat 2008]; 0.053 µmol/min/mg (mutant enzyme Y215H, using 4-nitrobenzyl chloride as a substrate) [Lerksuthirat 2008]; 0.059 µmol/min/mg (mutant enzyme F212L, using 4-nitrobenzyl chloride as a substrate) [Lerksuthirat 2008]; 0.068 µmol/min/mg (wild type enzyme, using 1,2-dichloro-4-nitrobenzene as a substrate) [Lerksuthirat 2008]; 0.069 µmol/min/mg (mutant enzyme Y215F, using 4-nitrophenethyl bromide as a substrate) [Lerksuthirat 2008]; 0.073 µmol/min/mg (mutant enzyme T174A, using ethacrynic acid as a substrate) [Lerksuthirat 2008]; 0.079 µmol/min/mg (wild type enzyme, using 4-nitrobenzyl chloride as a substrate) [Lerksuthirat 2008]; 0.085 µmol/min/mg (mutant enzyme F212A, using ethacrynic acid as a substrate) [Lerksuthirat 2008]; 0.086 µmol/min/mg (mutant enzyme F212E, using ethacrynic acid as a substrate) [Lerksuthirat 2008]; 0.086 µmol/min/mg (mutant enzyme Y215F, using 4-nitrobenzyl chloride as a substrate) [Lerksuthirat 2008]; 0.087 µmol/min/mg (mutant enzyme F212L, using 1,2-dichloro-4-nitrobenzene as a substrate) [Lerksuthirat 2008]; 0.12 µmol/min/mg (mutant enzyme F212H, using ethacrynic acid as a substrate) [Lerksuthirat 2008]; 0.17 µmol/min/mg (mutant enzyme Y215H, using ethacrynic acid as a substrate) [Lerksuthirat 2008]; 0.29 µmol/min/mg (mutant enzyme Y215F, using ethacrynic acid as a substrate) [Lerksuthirat 2008]; 0.3 µmol/min/mg (mutant enzyme Y215E, using ethacrynic acid as a substrate) [Lerksuthirat 2008]; 0.31 µmol/min/mg (mutant enzyme F212Y, using ethacrynic acid as a substrate) [Lerksuthirat 2008]; 0.34 µmol/min/mg (mutant enzyme F212L, using ethacrynic acid as a substrate) [Lerksuthirat 2008]; 0.37 µmol/min/mg (mutant enzyme F212W, using ethacrynic acid as a substrate) [Lerksuthirat 2008]; 0.47 µmol/min/mg (mutant enzyme R214A, using ethacrynic acid as a substrate) [Lerksuthirat 2008]
Specific activity in Anopheles dirus: 0.47 µmol/min/mg (mutant enzyme Y215A, using ethacrynic acid as a substrate) [Lerksuthirat 2008]; 0.51 µmol/min/mg (mutant enzyme F212E, using 1-chloro-2,4-dinitrobenzene as a substrate) [Lerksuthirat 2008]; 0.57 µmol/min/mg (wild type enzyme, using ethacrynic acid as a substrate) [Lerksuthirat 2008]; 0.61 µmol/min/mg (mutant enzyme Q112A, using ethacrynic acid as a substrate) [Lerksuthirat 2008]; 0.64 µmol/min/mg (mutant enzyme Y215S, using ethacrynic acid as a substrate) [Lerksuthirat 2008]; 1.03 µmol/min/mg (mutant enzyme Y215A, using ethacrynic acid as a substrate) [Lerksuthirat 2008]; 3.03 µmol/min/mg (mutant enzyme T174A, using 1-chloro-2,4-dinitrobenzene as a substrate) [Lerksuthirat 2008]; 4.28 µmol/min/mg (mutant enzyme F212H, using 1-chloro-2,4-dinitrobenzene as a substrate) [Lerksuthirat 2008]; 8.03 µmol/min/mg (mutant enzyme F212Y, using 1-chloro-2,4-dinitrobenzene as a substrate) [Lerksuthirat 2008]; 12.2 µmol/min/mg (mutant enzyme F212A, using 1-chloro-2,4-dinitrobenzene as a substrate) [Lerksuthirat 2008]; 12.3 µmol/min/mg (mutant enzyme F212W, using 1-chloro-2,4-dinitrobenzene as a substrate) [Lerksuthirat 2008]; 22.9 µmol/min/mg (mutant enzyme Y215A, using 1-chloro-2,4-dinitrobenzene as a substrate) [Lerksuthirat 2008]; 25.2 µmol/min/mg (mutant enzyme Y215A, using 1-chloro-2,4-dinitrobenzene as a substrate) [Lerksuthirat 2008]; 26.1 µmol/min/mg (mutant enzyme Y215E, using 1-chloro-2,4-dinitrobenzene as a substrate) [Lerksuthirat 2008]; 27 µmol/min/mg (mutant enzyme Y215S, using 1-chloro-2,4-dinitrobenzene as a substrate) [Lerksuthirat 2008]; 32.2 µmol/min/mg (mutant enzyme F212L, using 1-chloro-2,4-dinitrobenzene as a substrate) [Lerksuthirat 2008]; 36.2 µmol/min/mg (mutant enzyme Y215H, using 1-chloro-2,4-dinitrobenzene as a substrate) [Lerksuthirat 2008]; 44.3 µmol/min/mg (mutant enzyme R214A, using 1-chloro-2,4-dinitrobenzene as a substrate) [Lerksuthirat 2008]; 52.4 µmol/min/mg (mutant enzyme Q112A, using 1-chloro-2,4-dinitrobenzene as a substrate) [Lerksuthirat 2008]; 58.6 µmol/min/mg (wild type enzyme, using 1-chloro-2,4-dinitrobenzene as a substrate) [Lerksuthirat 2008]; 74.3 µmol/min/mg (mutant enzyme Y215F, using 1-chloro-2,4-dinitrobenzene as a substrate) [Lerksuthirat 2008]
Variants in Anopheles dirus: L103E (the ratio of turnover number to KM-value for 1-chloro-2,4-dinitrobenzene is 1.8fold higher than wild-type ratio, the ratio of turnover number to KM-value for GSH is 2.9fold lower than wild-type ratio. Half-life of mutant enzyme at 45°C is below 1 min, compared to half-life of wild-type enzyme, which is about 13 min) [Wongsantichon 2003]; L103I (the ratio of turnover number to KM-value for 1-chloro-2,4-dinitrobenzene is 3fold higher than wild-type ratio, the ratio of turnover number to KM-value for GSH is 2.7fold lower than wild-type ratio. Half-life of mutant enzyme at 45°C is below 1 min, compared to half-life of wild-type enzyme, which is about 13 min) [Wongsantichon 2003]; L103M (the ratio of turnover number to KM-value for 1-chloro-2,4-dinitrobenzene is 3.6fold higher than wild-type ratio, the ratio of turnover number to KM-value for GSH is 5.7fold lower than wild-type ratio. Increased half-life at 45°C as compared to wild-type enzyme) [Wongsantichon 2003]; L103N (expressed as insoluble inclusion bodies in Escherichia coli. The ratio of turnover number to KM-value for 1-chloro-2,4-dinitrobenzene is 1.15fold higher than wild-type ratio, the ratio of turnover number to KM-value for GSH is 44.3fold lower than wild-type ratio. Half-life of mutant enzyme at 45°C is below 1 min, compared to half-life of wild-type enzyme, which is about 13 min) [Wongsantichon 2003]; L103R (the ratio of turnover number to KM-value for 1-chloro-2,4-dinitrobenzene is fold higher than wild-type ratio, the ratio of turnover number to KM-value for GSH is fold lower than wild-type ratio. Half-life of mutant enzyme at 45°C is below 1 min, compared to half-life of wild-type enzyme, which is about 13 min) [Wongsantichon 2003]; L103Y (expressed as insoluble inclusion bodies in Escherichia coli. The ratio of turnover number to KM-value for 1-chloro-2,4-dinitrobenzene is fold higher than wild-type ratio, the ratio of turnover number to KM-value for GSH is fold lower than wild-type ratio. Half-life of mutant enzyme at 45°C is below 1 min, compared to half-life of wild-type enzyme, which is about 13 min) [Wongsantichon 2003]; L104A (the ratio of turnover number to KM-value for 1-chloro-2,4-dinitrobenzene is 1.3fold higher than wild-type ratio, the ratio of turnover number to KM-value for GSH is 33.3fold lower than wild-type ratio. Half-life of mutant enzyme at 45°C is below 1 min, compared to half-life of wild-type enzyme, which is about 13 min) [Wongsantichon 2003]
Variants in Anopheles dirus: E37A (half-life at 45°C is 1.73 min, compared to 15.3 min for wild-type enzyme. Turnover-number for reaction with reduced glutathione and 1-chloro-2,4-dinitrobenzene is 1.3fold lower than wild-type value) [Vararattanavech 2006]; E37Q (half-life at 45°C is 6.54 min, compared to 15.3 min for wild-type enzyme. Turnover-number for reaction with reduced glutathione and 1-chloro-2,4-dinitrobenzene is nearly identical to wild-type value) [Vararattanavech 2006]; I52A (half-life at 45°C is 9.58 min, compared to 15.3 min for wild-type enzyme. Turnover-number for reaction with reduced glutathione and 1-chloro-2,4-dinitrobenzene is 100fold lower than wild-type value) [Vararattanavech 2006]; I52L (half-life at 45°C is 18.1 min, compared to 15.3 min for wild-type enzyme. Turnover-number for reaction with reduced glutathione and 1-chloro-2,4-dinitrobenzene is 1.4fold lower than wild-type value) [Vararattanavech 2006]; L33A (half-life at 45°C is 45.3 min, compared to 15.3 min for wild-type enzyme. Turnover-number for reaction with reduced glutathione and 1-chloro-2,4-dinitrobenzene is 2.7fold lower than wild-type value) [Vararattanavech 2006]; L33F (half-life at 45°C is 212 min, compared to 15.3 min for wild-type enzyme. Turnover-number for reaction with reduced glutathione and 1-chloro-2,4-dinitrobenzene is 40.2fold lower than wild-type value) [Vararattanavech 2006]; L33I (half-life at 45°C is 30.4 min, compared to 15.3 min for wild-type enzyme. Turnover-number for reaction with reduced glutathione and 1-chloro-2,4-dinitrobenzene is 1.2fold lower than wild-type value) [Vararattanavech 2006]; L33Y (half-life at 45°C is 71.7 min, compared to 15.3 min for wild-type enzyme. Turnover-number for reaction with reduced glutathione and 1-chloro-2,4-dinitrobenzene is 186fold lower than wild-type value) [Vararattanavech 2006]; L6A (half-life at 45°C is 1.73 min, compared to 15.3 min for wild-type enzyme. Turnover-number for reaction with reduced glutathione and 1-chloro-2,4-dinitrobenzene is 1.5fold lower than wild-type value) [Vararattanavech 2006]; T31A (half-life at 45°C is 22.7 min, compared to 15.3 min for wild-type enzyme. Turnover-number for reaction with reduced glutathione and 1-chloro-2,4-dinitrobenzene is 2.7fold lower than wild-type value) [Vararattanavech 2006]; D150A (turnover-number for reaction with reduced glutathione and 1-chloro-2,4-dinitrobenzene is 1.3fold higher than wild-type value. KM-value for 1-chloro-2,4-dinitrobenzene is 2fold higher than wild-type value) [Wongtrakul 2005]
Variants in Anopheles dirus: D150S (turnover-number for reaction with reduced glutathione and 1-chloro-2,4-dinitrobenzene is 1.1fold higher than wild-type value. KM-value for 1-chloro-2,4-dinitrobenzene is 2fold higher than wild-type value) [Wongtrakul 2005]; D150Y (turnover-number for reaction with reduced glutathione and 1-chloro-2,4-dinitrobenzene is 1.2fold higher than wild-type value. KM-value for 1-chloro-2,4-dinitrobenzene is 1.7fold higher than wild-type value) [Wongtrakul 2005]; H144A (turnover-number for reaction with reduced glutathione and 1-chloro-2,4-dinitrobenzene is 1.2fold higher than wild-type value. KM-value for 1-chloro-2,4-dinitrobenzene is nearly identical to wild-type value) [Wongtrakul 2005]; R96A (turnover-number for reaction with reduced glutathione and 1-chloro-2,4-dinitrobenzene is 1.9fold higher than wild-type value. KM-value for 1-chloro-2,4-dinitrobenzene is 1.5fold higher than wild-type value) [Wongtrakul 2005]; V147A (turnover-number for reaction with reduced glutathione and 1-chloro-2,4-dinitrobenzene nearly identical to wild-type value. KM-value for 1-chloro-2,4-dinitrobenzene is 1.5fold lower than wild-type value) [Wongtrakul 2005]; V147L (turnover-number for reaction with reduced glutathione and 1-chloro-2,4-dinitrobenzene is 1.2fold lower than wild-type value. KM-value for 1-chloro-2,4-dinitrobenzene is 1.8fold lower than wild-type value) [Wongtrakul 2005]; V107A (site-directed mutagenesis, highly stable enzyme mutant) [Wongsantichon 2006]; F212A (decreased activity towards 1-chloro-2,4-dinitrobenzene compared to the wild type enzyme) [Lerksuthirat 2008]; F212E (decreased activity towards 1-chloro-2,4-dinitrobenzene compared to the wild type enzyme) [Lerksuthirat 2008]; F212H (decreased activity towards 1-chloro-2,4-dinitrobenzene compared to the wild type enzyme) [Lerksuthirat 2008]; F212L (decreased activity towards 1-chloro-2,4-dinitrobenzene compared to the wild type enzyme) [Lerksuthirat 2008]; F212W (decreased activity towards 1-chloro-2,4-dinitrobenzene compared to the wild type enzyme) [Lerksuthirat 2008]; F212Y (decreased activity towards 1-chloro-2,4-dinitrobenzene compared to the wild type enzyme) [Lerksuthirat 2008]; F216A (decreased activity towards 1-chloro-2,4-dinitrobenzene compared to the wild type enzyme) [Lerksuthirat 2008]; Q112A (slightly decreased activity towards 1-chloro-2,4-dinitrobenzene compared to the wild type enzyme) [Lerksuthirat 2008]; R214A (decreased activity towards 1-chloro-2,4-dinitrobenzene compared to the wild type enzyme) [Lerksuthirat 2008]
Variants in Anopheles dirus: T174A (decreased activity towards 1-chloro-2,4-dinitrobenzene compared to the wild type enzyme) [Lerksuthirat 2008]; Y215A (decreased activity towards 1-chloro-2,4-dinitrobenzene compared to the wild type enzyme) [Lerksuthirat 2008]; Y215E (decreased activity towards 1-chloro-2,4-dinitrobenzene compared to the wild type enzyme) [Lerksuthirat 2008]; Y215F (increased activity towards 1-chloro-2,4-dinitrobenzene compared to the wild type enzyme) [Lerksuthirat 2008]; Y215H (decreased activity towards 1-chloro-2,4-dinitrobenzene compared to the wild type enzyme) [Lerksuthirat 2008]; Y215S (decreased activity towards 1-chloro-2,4-dinitrobenzene compared to the wild type enzyme) [Lerksuthirat 2008]; F123A (site-directed mutagenesis, the mutant shows reduced activity compared to the wild-type enzyme) [Wongsantichon 2010]; F123E (site-directed mutagenesis, the mutant shows a negative effect on enzyme catalysis through either catalytic rate or binding affinity influence, but increased stability compared to the wild-type enzyme) [Wongsantichon 2010]; F123X (site-directed mutagenesis, the mutants show reduced activity compared to the wild-type enzyme) [Wongsantichon 2010]; Y111A (site-directed mutagenesis, the mutant shows a decreased kcat, but unaltered Km, compared to the wild-type enzyme) [Wongsantichon 2010]; Y111E (site-directed mutagenesis, the mutant shows an approximately 14fold decreased GSH binding affinity, 225fold decreased catalytic efficiency, and a 15fold decreased kcat, but increased stability, relative to the wild-type enzyme. The 1,2-dichloro-4-nitrobenzene binding affinity is also decreased approximately 2.6fold relative to the wild-type enzyme probably due to conformational rearrangement of the H-site) [Wongsantichon 2010]; Y111F (site-directed mutagenesis, the mutant shows a decreased kcat, but unaltered Km, compared to the wild-type enzyme) [Wongsantichon 2010]; Y111H (site-directed mutagenesis, the mutant shows a slightly different catalytic rate compared to the wild-type enzyme, but the enzyme displays 4fold lower binding affinity towards GSH, as well as positive cooperativity) [Wongsantichon 2010]; Y111S (site-directed mutagenesis, the mutant shows a decreased kcat, but unaltered Km, compared to the wild-type enzyme) [Wongsantichon 2010]; Y118A (site-directed mutagenesis, the mutant shows 6.8fold increased half-life compared to the wild-type enzyme) [Wongsantichon 2010]; Y119A (site-directed mutagenesis, the mutant is similar to the wild-type enzyme) [Wongsantichon 2010]
Variants in Anopheles dirus: Y119E (site-directed mutagenesis, the mutant shows 2-3fold reduced substrate binding affinity, but increased stability, compared to the wild-type enzyme) [Wongsantichon 2010]; Y119F (site-directed mutagenesis, the mutant shows 18fold increased activity compared to the wild-type enzyme with substrate 1,2-dichloro-4-nitrobenzene, and a 9fold greater substrate binding affinity compared to the wild-type enzyme) [Wongsantichon 2010]; Y119H (site-directed mutagenesis, the mutant is similar to the wild-type enzyme) [Wongsantichon 2010]; Y119S (site-directed mutagenesis, the mutant shows 2-3fold reduced substrate binding affinity compared to the wild-type enzyme) [Wongsantichon 2010]
Subunits in Anopheles dirus: x * 25000, SDS-PAGE [Vararattanavech 2006]; structural model of the wild-type GST adgstD4-4 shows that Val107 is located in the subunit-interface region of the dimeric GST, forming part of an intersubunit lock-and key clasp motif [Wongsantichon 2006]; the aromatic zipper motif contributes to modulating the protein structure, which impacts on protein stability and the topological arrangement of the active site [Wongsantichon 2010]
Molecular weight in Anopheles dirus: 25000 Da (x * 25000, SDS-PAGE) [Vararattanavech 2006]
pH optimum in Anopheles dirus: 7.5 (assay at) [Wongsantichon 2010]
Thermal stability in Anopheles dirus: 45 °C (half-life of wild-type enzyme is about 13 min, half-life of mutant enzyme L103M is about 15 min, half-life of mutant enzymes L103N, L103A, L103E and l103I is below 1 min) [Wongsantichon 2003]; 45 °C (half-life: 15.3 min (wild-type enzyme), 45.3 min (mutant enzyme L33A), 71.7 min (mutant enzyme L33Y), 212 min (mutant enzyme L33F), 30.4 min (mutant enzyme L33I), 1.73 min (mutant enzyme L6A), 22.7 min (mutant enzyme T31A), 9.58 min (mutant enzyme I52A), 18.1 min (mutant enzyme I52L), 1.73 min (mutant enzyme L6A), 6.54 min (mutant enzyme E37Q), 3.94 min (mutant enzyme K40A), 8.44 min (mutant enzyme E42A), 9.01 min (mutant enzyme A35R)) [Vararattanavech 2006]; 45 °C (the wild type enzyme shows a half-life of 13.3 min at 45°C) [Lerksuthirat 2008]
Stability in Anopheles dirus: wild-type enzyme becomes completely unfolded after incubation for 10 min in 4 M guanidinium chloride [Vararattanavech 2006]; the aromatic zipper motif contributes to modulating the protein structure, which impacts on protein stability and the topological arrangement of the active site [Wongsantichon 2010]
Crystal structure in Anopheles dirus: purified recombinant GST adgstD4-4 mutant V107A, hanging drop vapour diffusion method, 0.002 ml of 9 mg/ml protein in 50 mM TrisHCl, pH 7.5, 10 mM DTT, and 10 mM glutathione, are mixed with 0.002 ml of reservoir solution containing 0.1 M imidazole, pH 7.0, 0.35 M ammonium acetate, and 32% PEG 4000, 1 week, 22°C, X-ray diffraction structure determination and analysis at [Wongsantichon 2006]; purified recombinant wild-type and mutant enzymes F123A and Y119E in complex with S-hexyl glutathione, hanging drop vapour diffusion method at 16°C and 23°C, mixing of 0.002 ml of 10 mg/ml protein in 50 mM Tris-Cl, pH 7.5, and 5 mM S-hexyl glutathione, with 0.002 ml of precipitant solution containing 0.1 M cacodylate, pH 6.6, 29-34% of PEG4000, and 0.13-0.16 M of sodium 32 acetate, equilibration against 0.5 ml reservoir, 1-2 days, X-ray diffraction structure determination and analysis at 2.6-3.0 A resolution, molecular replacement [Wongsantichon 2010]
Cloning in Anopheles dirus: wild-type and mutant enzymes [Wongsantichon 2003]; expression in Escherichia coli [Vararattanavech 2006]; overexpression of GST adgstD4-4 mutant V107A in Escherichia coli strain BL21(DE3) [Wongsantichon 2006]; expressed in Escherichia coli BL21(DE3)pLysS cells [Lerksuthirat 2008]; subcloning in Escherichia coli strain DH5alpha, expression in Escherichia coli strain BL21(DE3) [Wongsantichon 2010]
Purification in Anopheles dirus: recombinant GST adgstD4-4 mutant V107A from Escherichia coli strain BL21(DE3) by glutathione affinity chromatography [Wongsantichon 2006]; GSTrap affinity column chromatography [Lerksuthirat 2008]; recombinant enzyme from Escherichia coli strain BL21(DE3) by glutathione affinity chromatography to homogeneity [Wongsantichon 2010]
Renaturation in Anopheles dirus: wild-type enzyme becomes completely unfolded after incubation for 10 min in 4 M guanidinium chloride. Refolding rate of wild-type enzyme is 0.54 per min, 20.7% recovery [Vararattanavech 2006]
Names used in Anopheles dirus: adGSTD4-4 [Wongsantichon 2003, Vararattanavech 2006]; glutathione S-transferase [Wongsantichon 2003]; glutathione S-transferase AdFSTD3-3 [Wongtrakul 2005]; GST adgstD4-4 [Wongsantichon 2006]; GSTD4-4 [Lerksuthirat 2008, Wongsantichon 2010]; delta class glutathione transferase [Wongsantichon 2010]; GST [Wongsantichon 2010]

Protein in Mus musculus: 3 forms, products of different genes: MI, MII, MIII [Warholm 1986]; studied in [Jakoby 1985, Gyamfi 2006, Shokeer 2010, Dobritzsch 2020]; multiple forms [Lee 1984]; wild-type and pi null mutant [Kitteringham 2003]; isoenzyme pi; isoenzyme alpha; isoenzyme mu [Green 2005]; a catalytically active monoclonal antibody fragment [Zhang 2006]; Balb/c mice [Wojtkowiak 2007]; CD1 mice [Cannady 2006]; Gsta4 (P24472) [Torres-Rivera 2008a]; isozyme GST T1-1 [Larsson 2010]; Gstp1 (P19157) [McManus 2011]
Reaction and mechanism in Mus musculus: RX + glutathione = HX + R-S-glutathione (the mutant C169A exhibits cooperative behaviour and a ping pong mechanism whereby liberation of a proton from a reduced enzyme-glutathione complex to form an enzyme-unprotonated glutathione complex is essentially irreversible) [McManus 2011]
Natural substrates and products in Mus musculus: RX + glutathione -> HX + R-S-glutathione (participates in detoxification) [Jakoby 1985, Kitteringham 2003]; GST isozymes play independent roles that characterize multiple processes within vomeronasal organ chemosensitivity [Green 2005]; infection of skeletal muscle with Trichinella spiralis affects the Km of the enzyme due to alterations of the enzyme's quarternary structure, overview [Wojtkowiak 2007]; the murine isozyme GST T1-1 is 80fold more active than the human isozyme GST T1-1 [Larsson 2010]
Substrates and products in Mus musculus: glutathione + 1,2-dichloro-4-nitrobenzene -> ? (enzyme MIII) [Warholm 1986]; glutathione + 1,2-epoxy-3-(4-nitrophenoxy)propane -> ? [Warholm 1986, Lee 1984]; glutathione + 1-chloro-2,4-dinitrobenzene -> S-2,4-dinitrophenylglutathione + HCl [Warholm 1986, Lee 1984]; glutathione + 4-hydroxydecenal -> ? [Warholm 1986]; glutathione + 4-hydroxynonenal -> ? [Warholm 1986]; glutathione + cumene hydroperoxide -> ? (isozyme MI) [Warholm 1986]; specificity [Warholm 1986, Jakoby 1985]; RX + glutathione -> HX + R-S-glutathione (RX: R: aliphatic, aromatic or heterocyclic, X: sulfate, nitrite or halide, enzyme also catalyzes: the addition of aliphatic epoxides and arene oxides to glutathione, the reduction of polyol nitrate by glutathione to polyol and nitrite, certain isomerization reactions and disulfide interchange) [Warholm 1986, Lee 1984]; glutathione + 1,2-dichloro-4-nitrobenzene -> ? [Lee 1984]; glutathione + 4-nitrobenzyl chloride -> ? [Lee 1984]; 1-chloro-2,3-dinitrobenzene + glutathione -> ? [Green 2005]; 1-chloro-2,3-dinitrobenzene + glutathione -> S-(2,3-dinitrophenyl)glutathione + HCl [Green 2005]; mu- and pi-class GST activities [Gyamfi 2006]; glutathione + 1-bromo-4-nitrobenzene -> bromide + 4-nitrophenyl-glutathione (recombinant catalytically active monoclonal antibody fragment ScFv2F3) [Zhang 2006]; glutathione + 1-chloro-2,4-dinitrobenzene -> chloride + 2,4-dinitrophenyl-glutathione (recombinant catalytically active monoclonal antibody fragment ScFv2F3) [Zhang 2006]; the selenomethionine-labeled antibody fragment ScFv2F3 is catalytically inactive [Zhang 2006]; glutathione + 1-chloro-2,4-dinitrobenzene -> chloride + 2,4-dinitrophenyl-glutathione [Wojtkowiak 2007, Cannady 2006, Dobritzsch 2020]; glutathione + cryptophycin 52 -> ? (conjugation with the R-stereoisomer) [Cannady 2006]; glutathione + cryptophycin 53 -> ? (conjugation with the S-stereoisomer) [Cannady 2006]; 1,2-epoxy-3-(4-nitrophenoxy)-propane + glutathione -> ? [Larsson 2010, Shokeer 2010]; 1,3-bis-(2-chloroethyl)-1-nitrosourea + glutathione -> ? [Larsson 2010]; 4-nitrophenethyl bromide + glutathione -> ? [Larsson 2010, Shokeer 2010]; 4-nitrobenzyl chloride + glutathione -> ? [Shokeer 2010]; allyl isothiocyanate + glutathione -> ? [Shokeer 2010]; benzyl isothiocyanate + glutathione -> ? [Shokeer 2010]; cumene hydroperoxide + glutathione -> ? [Shokeer 2010]; glutathione + 1-chloro-2,4-dinitrobenzene -> S-(2,4-dinitrophenyl)glutathione + HCl [Shokeer 2010]
Substrates and products in Mus musculus: glutathione + 1-iodobutane -> iodide + butyl-glutathione [Shokeer 2010]; glutathione + 1-iodohexane -> iodide + hexyl-glutathione [Shokeer 2010]; glutathione + 1-iodomethane -> iodide + methylglutathione [Shokeer 2010]; hydrogen peroxide + glutathione -> ? [Shokeer 2010]; substrate specificity, overview. A major structural determinant of substrate recognition is the H-site, which binds the electrophile in proximity to the nucleophilic sulfur of the second substrate glutathione. H-site residue 234 has a key role in governing the activity and substrate selectivity profile of GST T1-1 [Shokeer 2010]; phenethyl isothiocyanate + glutathione -> ? [Shokeer 2010]; propyl isothiocyanate + glutathione -> ? [Shokeer 2010]; styrene oxide + glutathione -> ? [Shokeer 2010]; tertiary butyl hydroperoxide + glutathione -> ? [Shokeer 2010]
Activators (+) in Mus musculus: N-ethylmaleimide [Warholm 1986]
Inhibitors (-) in Mus musculus: bromosulfophthalein [Warholm 1986]; Cibacron blue [Warholm 1986]; Hematin [Warholm 1986]; difference in sensitivity to inhibition of enzyme MI, MII and MIII [Warholm 1986]; S-(4-Bromobenzyl)glutathione [Warholm 1986]; S-hexylglutathione [Warholm 1986]; sulfophthalein [Warholm 1986]; Tributyltin acetate [Warholm 1986]; Triethyltin bromide [Warholm 1986]; bilirubin [Lee 1984]; S-(2,4-dinitrophenyl)glutathione [Lee 1984]; ethanol (inhibits the mu- and pi-class GST activities in vivo by 53% and 13%, respectively, in hepatocytes and the culture medium, the enzyme activity is increased in the cell medium, overview, the inhibitory effect is completely oe partially reversible by vitamin E or 4-methylpyrazole, respectively) [Gyamfi 2006]; albendazole [Wojtkowiak 2007]; p-nitrobenzylglutathione [McManus 2011]; As3+ (53% inhibition at 10 mg/kg) [Dobritzsch 2020]; Cd2+ (35% inhibition at 2.5 mg/kg) [Dobritzsch 2020]
Ki in Mus musculus: 0.0056-0.011 mM for bilirubin [Lee 1984]; 0.017-0.036 mM for S-(2,4-dinitrohenyl)glutathione [Lee 1984]
KM in Mus musculus: steady-state kinetics of the recombinant catalytically active monoclonal antibody fragment ScFv2F3, dependence on substrate concentrations, overview [Zhang 2006]; 0.455 mM for glutathione (pH 6.5, 25°C, recombinant catalytically active monoclonal antibody fragment ScFv2F3) [Zhang 2006]; 2.284 mM for 1-chloro-2,4-dinitrobenzene (pH 6.5, 25°C, recombinant catalytically active monoclonal antibody fragment ScFv2F3) [Zhang 2006]; biphasic kinetics of enzyme from healthy and muscle with experimental trichinellosis in presence or absence of albendazole, overview [Wojtkowiak 2007]; kinetics, single-enzyme Michaelis-Menten model [Cannady 2006]; steady-state kinetics of recombinant His6-tagged isozyme GST T1-1, substrate 1,3-bis-(2-chloroethyl)-1-nitrosourea [Larsson 2010]; 0.6 mM for 1,3-Bis-(2-chloroethyl)-1-nitrosourea (pH 7.4, 37°C, recombinant mutant F2:1215) [Larsson 2010]; 0.8 mM for 1,3-Bis-(2-chloroethyl)-1-nitrosourea (pH 7.4, 37°C, recombinant wild-type isozyme GST-T1-1) [Larsson 2010]; kinetic analysis of wild-type and mutant enzymes, overview [Shokeer 2010]; 0.059 mM for 1-iodohexane (pH 8.0, 30°C, recombinant wild-type enzyme) [Shokeer 2010]; 0.56 mM for 1-Iodobutane (pH 8.0, 30°C, recombinant wild-type enzyme) [Shokeer 2010]; 0.91 mM for 1-iodomethane (pH 8.0, 30°C, recombinant wild-type enzyme) [Shokeer 2010]; the native enzyme and the C169A mutant exhibit MichaelisMenten kinetics, but all other thiol to alanine mutants exhibit sigmoidal kinetics to varying degrees, ping-pong kinetics of mutant C169A, overview [McManus 2011]
kcat in Mus musculus: 2286 s-1 for glutathione (pH 6.5, 25°C, recombinant catalytically active monoclonal antibody fragment ScFv2F3) [Zhang 2006]; 2286 s-1 for 1-chloro-2,4-dinitrobenzene (pH 6.5, 25°C, recombinant catalytically active monoclonal antibody fragment ScFv2F3) [Zhang 2006]; 2.3 s-1 for 1,3-Bis-(2-chloroethyl)-1-nitrosourea (pH 7.4, 37°C, recombinant wild-type isozyme GST-T1-1) [Larsson 2010]; 3.6 s-1 for 1,3-Bis-(2-chloroethyl)-1-nitrosourea (pH 7.4, 37°C, recombinant mutant F2:1215) [Larsson 2010]; 0.137 s-1 for 1-Iodobutane (pH 8.0, 30°C, recombinant wild-type enzyme) [Shokeer 2010]; 3.17 s-1 for 1-iodohexane (pH 8.0, 30°C, recombinant wild-type enzyme) [Shokeer 2010]; 238 s-1 for 1-iodomethane (pH 8.0, 30°C, recombinant wild-type enzyme) [Shokeer 2010]
kcat/KM in Mus musculus: 2.9 mM-1 s-1 for 1,3-Bis-(2-chloroethyl)-1-nitrosourea (pH 7.4, 37°C, recombinant wild-type isozyme GST-T1-1) [Larsson 2010]; 6.3 mM-1 s-1 for 1,3-Bis-(2-chloroethyl)-1-nitrosourea (pH 7.4, 37°C, recombinant mutant F2:1215) [Larsson 2010]; 0.244 mM-1 s-1 for iodobutane (pH 8.0, 30°C, recombinant wild-type enzyme) [Shokeer 2010]; 54.1 mM-1 s-1 for iodohexane (pH 8.0, 30°C, recombinant wild-type enzyme) [Shokeer 2010]; 263 mM-1 s-1 for iodomethane (pH 8.0, 30°C, recombinant wild-type enzyme) [Shokeer 2010]
Specific activity in Mus musculus: 148 µmol/min/mg [Warholm 1986]; 0.972 µmol/min/mg [Cannady 2006]; substrate specificities of recombinant His-tagged wild-type and mutant enzymes, overview [Shokeer 2010]
Localisation in Mus musculus: cytosol [Warholm 1986, Gyamfi 2006, Wojtkowiak 2007, Cannady 2006, Torres-Rivera 2008a, Dobritzsch 2020]
Source tissue in Mus musculus: liver [Warholm 1986, Jakoby 1985, Kitteringham 2003, McManus 2011]; olfactory organ (higher expression of isoenzyme alpha in main olfactory tissue in comparison to vomeronasal organ) [Green 2005]; olfactory organ (higher expression of isoenzyme mu in main alfactory tissue in comparison to vomeronasal organ) [Green 2005]; olfactory organ (isoenzyme pi is equally expressed in both, main olfactory tissue and vomeronasal organ) [Green 2005]; vomeronasal organ (higher expression of isoenzyme alpha in main olfactory tissue in comparison to vomeronasal organ) [Green 2005]; vomeronasal organ (higher expression of isoenzyme mu in main alfactory tissue in comparison to vomeronasal organ) [Green 2005]; vomeronasal organ (isoenzyme pi is equally expressed in both, main olfactory tissue and vomeronasal organ) [Green 2005]; hepatocyte (primary) [Gyamfi 2006]; skeletal muscle (healthy and muscle with experimental trichinellosis) [Wojtkowiak 2007]; commercial preparation (liver enzyme) [Cannady 2006]; liver (commercial enzyme preparation) [Cannady 2006]

References:
[Warholm 1986] Warholm, M.; Jensson, H.; Tahir, M.K.; Mannervik, B. Purification and characterization of three distinct glutathione transferases from mouse liver (1986), Biochemistry, 25, 4119-4125.
[Jakoby 1985] Jakoby, W.B. Glutathione transferases: an overview (1985), Methods Enzymol., 113, 495-499.
[Lee 1984] Lee, C.Y.G. Multiple forms of mouse glutathione S-transferases (1984), Biochem. Soc. Trans., 12, 30-33.
[Kitteringham 2003] Kitteringham, N.R.; Powell, H.; Jenkins, R.E.; Hamlett, J.; Lovatt, C.; Elsby, R.; Henderson, C.J.; Wolf, C.R.; Pennington, S.R.; Park, B.K. Protein expression profiling of glutathione S-transferase pi null mice as a strategy to identify potential markers of resistance to paracetamol-induced toxicity in the liver (2003), Proteomics, 3, 191-207.
[Wongsantichon 2003] Wongsantichon, J.; Harnnoi, T.; Ketterman, A.J. A sensitive core region in the structure of glutathione S-transferases (2003), Biochem. J., 373, 759-765.
[Vararattanavech 2006] Vararattanavech, A.; Prommeenate, P.; Ketterman, A.J. The structural roles of a conserved small hydrophobic core in the active site and an ionic bridge in domain I of Delta class glutathione S-transferase (2006), Biochem. J., 393, 89-95.
[Wongtrakul 2005] Wongtrakul, J.; Sramala, I.; Prapanthadara, L.A.; Ketterman, A.J. Intra-subunit residue interactions from the protein surface to the active site of glutathione S-transferase AdGSTD3-3 impact on structure and enzyme properties (2005), Insect Biochem. Mol. Biol., 35, 197-205.
[Green 2005] Green, N.; Weech, M.; Walters, E. Localization and characterization of glutathione-S-transferase isozymes alpha, mu, and pi within the mouse vomeronasal organ (2005), Neurosci. Lett., 375, 198-202.
[Wongsantichon 2006] Wongsantichon, J.; Yuvaniyama, J.; Ketterman, A.J. Crystallization and preliminary X-ray crystallographic analysis of a highly stable mutant V107A of glutathione transferase from Anopheles dirus in complex with glutathione (2006), Acta Crystallogr. Sect. F, 62, 310-312.
[Gyamfi 2006] Gyamfi, M.A.; Wan, Y.J. The effect of ethanol, ethanol metabolizing enzyme inhibitors, and Vitamin E on regulating glutathione, glutathione S-transferase, and S-adenosylmethionine in mouse primary hepatocyte (2006), Hepatol. Res., 35, 53-61.
[Zhang 2006] Zhang, K.; Zang, T.Z.; Yang, W.; Sun, Y.; Mu, Y.; Liu, J.Q.; Shen, J.C.; Luo, G.M. Single chain antibody displays glutathione S-transferase activity (2006), J. Biol. Chem., 281, 12516-12520.
[Wojtkowiak 2007] Wojtkowiak, A.; Boczo?, K.; Wandurska-Nowak, E.; Derda, M. Evaluation of effects of albendazole on the kinetics of cytosolic glutathione transferase in skeletal muscles during experimental trichinellosis in mice (2007), Parasitol. Res., 100, 647-651.
[Cannady 2006] Cannady, E.A.; Chien, C.; Jones, T.M.; Borel, A.G. In vitro metabolism of the epoxide substructure of cryptophycins by cytosolic glutathione S-transferase: species differences and stereoselectivity (2006), Xenobiotica, 36, 659-670.
[Torres-Rivera 2008a] Torres-Rivera, A.; Landa, A. Glutathione transferases from parasites: a biochemical view (2008), Acta Trop., 105, 99-112.
[Lerksuthirat 2008] Lerksuthirat, T.; Ketterman, A.J. Characterization of putative hydrophobic substrate binding site residues of a Delta class glutathione transferase from Anopheles dirus (2008), Arch. Biochem. Biophys., 479, 97-103.
[Larsson 2010] Larsson, A.K.; Shokeer, A.; Mannervik, B. Molecular evolution of theta-class glutathione transferase for enhanced activity with the anticancer drug 1,3-bis-(2-chloroethyl)-1-nitrosourea and other alkylating agents (2010), Arch. Biochem. Biophys., 497, 28-34.
[Wongsantichon 2010] Wongsantichon, J.; Robinson, R.C.; Ketterman, A.J. Structural contributions of delta class glutathione transferase active site residues to catalysis (2010), Biochem. J., 428, 25-32.
[Shokeer 2010] Shokeer, A.; Mannervik, B. Residue 234 is a master switch of the alternative-substrate activity profile of human and rodent theta class glutathione transferase T1-1 (2010), Biochim. Biophys. Acta, 1800, 466-473.
[McManus 2011] McManus, G.; Costa, M.; Canals, A.; Coll, M.; Mantle, T.J. Site-directed mutagenesis of mouse glutathione transferase P1-1 unlocks masked cooperativity, introduces a novel mechanism for ping pong kinetic behaviour, and provides further structural evidence for participation of a water molecule in proton abstract (2011), FEBS J., 278, 273-281.
[Dobritzsch 2020] Dobritzsch, D.; Grancharov, K.; Hermsen, C.; Krauss, G.J.; Schaumloeffel, D. Inhibitory effect of metals on animal and plant glutathione transferases (2020), J. Trace Elem. Med. Biol., 57, 48-56 .